Organism: Escherichia coli O6:H1 (strain CFT073 / ATCC 700928 / UPEC)

Member: Probable diguanylate cyclase DgcQ, gene dgcQ (c2374), UniProt Q8FGJ7, EC 2.7.7.65
  2 GTP = 3',3'-c-di-GMP + 2 diphosphate [RHEA:24898]
  Cofactors: Mg(2+)
  Location: Cell inner membrane; Multi-pass membrane protein
  Function: Catalyzes the synthesis of cyclic-di-GMP (c-di-GMP) via the condensation of 2 GTP molecules (By similarity). Cyclic-di-GMP is a second messenger which controls cell surface-associated traits in bacteria. Involved in the regulation of cellulose production (By similarity).
  Evidence for the pathway: by similarity

Pathway: bacterial cellulose biosynthesis (glycan metabolism) in Escherichia coli O6:H1 (strain CFT073 / ATCC 700928 / UPEC).
